L-Sorbose
KEGG compound C00247
Also called: L-xylo-Hexulose

[Properties]
- Formula: C6H12O6
- Exact mass: 180.0634
- Mol weight: 180.16

[Reactions]
- L-Sorbose + NADP+ <=> 5-Dehydro-D-fructose + NADPH + H+ (R01694, EC 1.1.1.123)
- L-Sorbose + Oxygen <=> 5-Dehydro-D-fructose + Hydrogen peroxide (R01695, EC 1.1.3.11)
- L-Sorbose + Acceptor <=> 5-Dehydro-D-fructose + Reduced acceptor (R01696, EC 1.1.99.12)
- D-Sorbitol + Acceptor <=> L-Sorbose + Reduced acceptor (R01697, EC 1.1.99.21)
- D-Sorbitol + FAD <=> FADH2 + L-Sorbose (R02925, EC 1.1.99.21)
- Protein N(pi)-phospho-L-histidine + L-Sorbose <=> Protein histidine + Sorbose 1-phosphate (R04076, EC 2.7.1.206)
- L-Iditol + NAD+ <=> L-Sorbose + NADH + H+ (R07145, EC 1.1.1.14)
- D-Sorbitol + NADP+ <=> L-Sorbose + NADPH + H+ (R07346, EC 1.1.1.289)
- L-Sorbose + Acceptor <=> L-Sorbosone + Reduced acceptor (R09551, EC 1.1.99.32)

[Pathways]
- Fructose and mannose metabolism (map00051)
- Metabolic pathways (map01100)

[Classification]
- Compounds with biological roles > Carbohydrates > Monosaccharides > Ketoses

[Comment]
- Sorbose
- D-Sorbose

[Cross-references]
- CAS: 87-79-6
- PubChem: 3546
- ChEBI: 48649
- PDB-CCD: SOE[PDBj]
- NIKKAJI: J4.280C
